A biochemical reaction

[Equation]
Copal-8-ol diphosphate <=> Geranylgeranyl diphosphate + H2O

[Compounds]
* H2O (C00001, H2O)
* Geranylgeranyl diphosphate (C00353, C20H36O7P2)
* Copal-8-ol diphosphate (C20270, C20H38O8P2)

[Substrate-product pairs]
* Geranylgeranyl diphosphate / Copal-8-ol diphosphate (RC02988)

[Pathways]
* Diterpenoid biosynthesis (map00904)
* Biosynthesis of secondary metabolites (map01110)

The reaction described above: geranylgeranyl-diphosphate hydratase (copal-8-ol-diphosphate-forming)
KEGG reaction R09967
Also called: copal-8-ol-diphosphate hydro-lyase

[Enzymes]
* 5.5.1.22 (-)-bornyl diphosphate synthase (EC 4.2.1.133)

[Orthologs]
* copal-8-ol diphosphate hydratase (CLS, K20516)
* copal-8-ol diphosphate hydratase / cis-abienol synthase (CAS, K20518)

[Cross-references]
* RHEA: 32706
